Ligand: compound 14n [PMID: 25589934]
Type: synthetic organic

Targets:
- serum/glucocorticoid regulated kinase 1 [SGK1] (inhibitor, inhibition; pIC50 9.0; human; PMID 25589934)
- serum/glucocorticoid regulated kinase 2 [SGK2] (inhibitor, inhibition; pIC50 6.9; human; PMID 25589934)
- serum/glucocorticoid regulated kinase family member 3 [SGK3] (inhibitor, inhibition; pIC50 5.5; human; PMID 25589934)